Fatty acid biosynthesis in Methanosarcina acetivorans C2A
Subsystem of OptFlux repository model iVS941, a genome-scale metabolic model of Methanosarcina acetivorans C2A. It holds 1 reaction and 1 gene.
The model file names no subsystems; reactions are grouped by the subsystem or pathway that their identifiers have in BiGG, VMH, KEGG or MetaCyc, so a group may be only a fragment of its pathway.

1. acetyl CoA [acyl carrier protein] S acetyltransferase
   Acetyl CoA + Acyl carrier protein HSR ⇌ CoA + Acetyl [acyl carrier protein]  (cytosol)
   Genes: MA2174